Reaction: dCTP aminohydrolase
KEGG reaction R02325

## Equation
dCTP + H2O <=> dUTP + Ammonia

## Compounds
- H2O (C00001, H2O)
- Ammonia (C00014, NH3)
- dCTP (C00458, C9H16N3O13P3)
- dUTP (C00460, C9H15N2O14P3)

## Substrate-product pairs
- dCTP / dUTP (RC00074)

## Pathways
- Pyrimidine metabolism (map00240)
- Metabolic pathways (map01100)
- Nucleotide metabolism (map01232)

## Enzymes
- dCTP deaminase (EC 3.5.4.13)

## Orthologs
- dCTP deaminase (dcd, K01494): E. coli dcd

## Cross-references
- RHEA: 22683
